ASH1L-AS1 (Homo sapiens): relations recorded in Comparative Toxicogenomics Database
Gene-to-gene relations here were derived automatically, often by joining two papers through a shared chemical. They need not mean that one gene acts on the other.

ASH1L-AS1 has its expression controlled by INS [PMID 28628672]; NOG [PMID 27188386].
ASH1L-AS1 is affected by 3-isobutyl-1-methyl-7H-xanthine [PMID 28628672]; 4,4'-sulfonyldiphenol [PMID 28628672]; S-(1,2-dichlorovinyl)-L-cysteine [PMID 35811015]; benzo[a]pyrene [PMID 27901495]; bisphenol A [PMID 31715268]; dexamethasone [PMID 28628672]; dorsomorphin [PMID 27188386]; indometacin [PMID 28628672]; lipopolysaccharide [PMID 35811015]; methylmercury chloride [PMID 28001369]; sunitinib [PMID 31533062]; valproic acid [PMID 26272509, 27188386].